One subsystem of OptFlux repository model iJK849, a genome-scale metabolic model of an organism that the file does not name: 25 reactions.

1. 1-deoxy-D-xylulose-5-phosphate synthase, EC 2.2.1.7
   g3p + pyr -> CO2 + 1-deoxy-D-xylulose 5-phosphate  (compartment p)

2. DXR
   1-deoxy-D-xylulose 5-phosphate + NADPH + H+ -> met4p + NADP+  (compartment p)

3. ISPD
   met4p + CTP C9H12N3O14P3 -> Diphosphate + cmet4p  (compartment p)

4. ISPE
   cmet4p + ATP C10H12N5O13P3 -> pcmet4p + ADP C10H12N5O10P2  (compartment p)

5. ISPF
   pcmet4p -> CMP C9H12N3O8P + mecdp  (compartment p)

6. ISPG
   mecdp + 2 rfdx -> 2 ofdx + H2O + hmbdp  (compartment p)

7. ISPH
   hmbdp + NADPH + H+ -> NADP+ + H2O + ispdp  (compartment p)

8. IDI_P
   ispdp <-> dmpp  (compartment p)

9. FDPS_P
   dmpp + ispdp -> Diphosphate + gpp  (compartment p)

10. FDPS2_P
   gpp + ispdp -> Diphosphate + tfdp  (compartment p)

11. GGDP_P
   tfdp + ispdp -> Diphosphate + ggdp  (compartment p)

12. CHLP
   ggdp + 3 H+ + 3 NADPH -> pdp + 3 NADP+  (compartment p)

13. ISPH2
   hmbdp + NADH + H+ -> NAD+ + H2O + ispdp  (compartment p)

14. ISPH_1
   hmbdp + NADPH + H+ -> NADP+ + H2O + dmpp  (compartment p)

15. ISPH2_1
   hmbdp + NADH + H+ -> NAD+ + H2O + dmpp  (compartment p)

16. ATOB
   2 acca <-> CoA + acetotylcoa  (cytosol)

17. HMCOA
   acca + H2O + acetotylcoa -> CoA + hmcoa  (cytosol)

18. MELV
   hmcoa + 2 NADPH + 2 H+ -> CoA + 2 NADP+ + melv  (cytosol)

19. MVK
   melv + ATP C10H12N5O13P3 -> ADP C10H12N5O10P2 + pmv  (cytosol)

20. MVAK2
   pmv + ATP C10H12N5O13P3 -> ADP C10H12N5O10P2 + dpmv  (cytosol)

21. MVD
   ATP C10H12N5O13P3 + dpmv -> ADP C10H12N5O10P2 + Phosphate + ispdp + CO2  (cytosol)

22. IDI
   ispdp <-> dmpp  (cytosol)

23. FDPS
   dmpp + ispdp -> Diphosphate + gpp  (cytosol)

24. FDPS2
   gpp + ispdp -> Diphosphate + tfdp  (cytosol)

25. GGDP
   tfdp + ispdp -> Diphosphate + ggdp  (cytosol)

Subsystem: Terpenoid backbone synthesis